G6PD (glucose-6-phosphate dehydrogenase)
Signalling relations curated in SPIKE. Organism: Homo sapiens.

Upstream: mir-1 inhibits (-) G6PD [Lewis 2003, PMID 14697198]